Reaction: D-Glutamate + Peptide <-> D-Glutamyl-peptide (SABIO-RK)
Pathways: D-Glutamine and D-Glutamate metabolism
KEGG Reaction: R01578